HutC regulon
Rhodoferax ferrireducens DSM 15236, RegPrecise 3

Biological process: Histidine utilization
Effector: cis-Urocanic acid
Regulator family: GntR/Others
Regulator locus tag: Rfer_4157
Regulog: HutC - Comamonadaceae
Regulator type: Transcription factor
Regulation mode: repressor
Size: 8 genes in 1 operons
Method: comparative genomics reconstruction; positions are relative to the first gene's start codon

Regulated operons:
Operon COG1414-COG834 (HisJ)-COG765 (HisM)-COG1126 (GlnQ)-hutC-hutD-hutG-hutF
  Site: AAAGTTGTCTATACAACTTA at -221 (score 5.8)
  COG1414 (Rfer_4161): Transcriptional regulator, IclR family
  COG834 (HisJ) (Rfer_4160): ABC amino acid transporter, periplasmic binding protein
  COG765 (HisM) (Rfer_4159): ABC amino acid transporter, permease component
  COG1126 (GlnQ) (Rfer_4158): ABC amino acid transporter, ATPase component
  hutC (Rfer_4157): Histidine utilization repressor, GntR family
  hutD (Rfer_4156): Conserved hypothetical protein related to histidine degradation
  hutG (Rfer_4155): N-formylglutamate deformylase (EC 3.5.1.68)
  hutF (Rfer_4154): Formiminoglutamic iminohydrolase (EC 3.5.3.13)
